High Cell Density Culture of Dairy Propionibacterium sp. and Acidipropionibacterium sp.: A Review for Food Industry Applications
High Cell Density Culture of Dairy Propionibacterium sp. and Acidipropionibacterium sp.: A Review for Food Industry Applications. Dener Acosta de Assis, et al. Food Bioproc Tech. 2022;15(4):734-749. PMC8761093, F1

Metabolism of Propionibacterium sp. using different carbon sources via the Wood-Werkman cycle. Enzymes involved in the propionate pathway: (1) methylmalonyl-CoA:oxaloacetate carboxyltransferase; (2) pyruvate carboxylase; (3) malate dehydrogenase; (4) fumarate hydratase; (5) succinate dehydrogenase; (6) propionyl-CoA:succinate CoA transferase; (7) methylmalonyl-CoA mutase; and (8) methylmalonyl-CoA epimerase. Enzymes involved in the acetate and CO2pathway: (9) pyruvate dehydrogenase; (10) phosphate acetyltransferase; (11) acetate kinase. PEP phosphoenolpyruvate (Piveteau, ; Wang & Yang, ; Zhang et al., )
